A KEGG ortholog group

[Functional classification]
KEGG Orthology (KO) > Brite Hierarchies > Protein families: genetic information processing > Membrane trafficking
Membrane trafficking > Others > Rho GTPase associated proteins > Rho GTPase-activating proteins

This ortholog is Rho GTPase-activating protein 32.
KEGG ortholog K20647
Symbol: ARHGAP32

[Genes in model organisms]
Homo sapiens (human): ARHGAP32
Mus musculus (house mouse): Arhgap32
Drosophila melanogaster (fruit fly): CdGAPr
Caenorhabditis elegans (nematode): rrc-1
Rattus norvegicus (rat): Arhgap32
Danio rerio (zebrafish): arhgap32b, arhgap33

[Cross-references]
GO: 0005096

[References]
Okabe T et al. RICS, a novel GTPase-activating protein for Cdc42 and Rac1, is involved in the beta-catenin-N-cadherin and N-methyl-D-aspartate receptor signaling. J Biol Chem 278:9920-7 (2003) doi:10.1074/jbc.M208872200
